60 reactions in ModelSEED biochemistry, ordered through shared intermediates.

1. L-Leucine:2-oxoglutarate aminotransferase (rxn00806): 2-Oxoglutarate + L-Leucine <=> L-Glutamate + 4MOP. EC 2.6.1.42, 2.6.1.6, 2.6.1.67; dG'0 -0.4 +/- 0.1 kcal/mol (openTECR)
2. L-Valine:2-oxoglutarate aminotransferase (rxn00903): 2-Oxoglutarate + L-Valine <=> L-Glutamate + 3-Methyl-2-oxobutanoate. EC 2.6.1.42, 2.6.1.6
3. L-Isoleucine:2-oxoglutarate aminotransferase (rxn01575): 2-Oxoglutarate + L-Isoleucine <=> L-Glutamate + 3MOP. EC 2.6.1.42
4. indole-3-acetaldehyde-oxime,NADPH:oxidoreductase (rxn12018): NADPH + O2 + H+ + L-Cysteine + Indole-3-acetaldoxime <=> 2 H2O + NADP + S-(Indolylmethylthiohydroximoyl)-L-cysteine. EC 1.14.-.-
5. R08170 (rxn12019): H2O + S-(Indolylmethylthiohydroximoyl)-L-cysteine => NH3 + Pyruvate + H+ + Indolylmethylthiohydroximate. EC 4.4.1.-
6. UDP-glucose:N-hydroxy-2-phenylethanethioamide S-beta-D-glucosyltransferase (rxn11701): UDP-glucose + Indolylmethylthiohydroximate <=> UDP + Indolylmethyl-desulfoglucosinolate. EC 2.4.1.195
7. R08167 (rxn11704): 3-phosphoadenylylsulfate + Indolylmethyl-desulfoglucosinolate <=> Adenosine 3-5-bisphosphate + H+ + Glucobrassicin. EC 2.8.2.-
8. 3'-phosphoadenylyl-sulfate:desulfo-p-hydroxybenzylglucosinolate sulfotransferase (rxn14025): Adenosine 3-5-bisphosphate + H+ + Sinalbin => 3-phosphoadenylylsulfate + p-Hydroxybenzyldesulphoglucosinolate. EC 2.8.2.-
9. 3'-Phosphoadenylylsulfate:desulfoglucosinolate sulfotransferase (rxn02300): 3-phosphoadenylylsulfate + Desulfoglucotropeolin <=> Adenosine 3-5-bisphosphate + H+ + Glucotropeolin. EC 2.8.2.24
10. L-tryptophan,NADPH:oxygen oxidoreductase (N-hydroxylating, decarboxylating) (rxn14002): 2 NADPH + 2 O2 + L-Tryptophan + 2 H+ => 3 H2O + 2 NADP + CO2 + 3-Indoleacetaldoxime. EC 1.14.13.125
11. indole-3-acetaldehyde-oxime,NADPH:oxidoreductase (rxn14354): NADPH + O2 + H+ + L-Cysteine + 3-Indoleacetaldoxime => 2 H2O + NADP + S-(Indolylmethylthiohydroximoyl)-L-cysteine
12. L-valine,NADPH:oxygen oxidoreductase (N-hydroxylating, decarboxylating) (rxn14165): 2 NADPH + 2 O2 + 2 H+ + L-Valine => 3 H2O + 2 NADP + CO2 + Isobutyraldehyde oxime. EC 1.14.13.118
13. side chain-elongation (rxn14188): L-Phenylalanine <=> L-Homophenylalanine
14. L-phenylalanine,NADPH:oxygen oxidoreductase (N-hydroxylating, decarboxylating) (rxn14127): 2 NADPH + 2 O2 + 2 H+ + L-Homophenylalanine => 3 H2O + 2 NADP + CO2 + 3-Phenylpropionaldoxim. EC 1.14.13.-
15. L-leucine,NADPH:oxygen oxidoreductase (N-hydroxylating, decarboxylating) (rxn14376): 2 NADPH + 2 O2 + 2 H+ + L-Leucine => 3 H2O + 2 NADP + CO2 + 3-Methylbutyraldehyde oxime. EC 1.14.13.-
16. L-isoleucine,NADPH:oxygen oxidoreductase (N-hydroxylating) (rxn16240): 2 NADPH + 2 O2 + 2 H+ + L-Isoleucine => 3 H2O + 2 NADP + CO2 + 2-methylbutanal oxime. EC 1.14.13.117
17. L-phenylalanine,NADPH:oxygen oxidoreductase (N-hydroxylating) (rxn16422): 2 NADPH + 2 O2 + L-Phenylalanine + 2 H+ => 3 H2O + 2 NADP + CO2 + (E)-Phenylacetaldoxime. EC 1.14.13.124
18. phenylacetaldehyde-oxime,NADPH:oxygen oxidoreductase (adding cysteine) (rxn40413): NADPH + O2 + H+ + L-Cysteine + (E)-Phenylacetaldoxime => 2 H2O + NADP + S-(Phenylacetothiohydroximoyl)-L-cysteine
19. S-(phenylacetothiohydroximoyl)-L-cysteine phenylacetothiohydroximate-lyase (deaminating; pyruvate-forming) (rxn14068): H2O + S-(Phenylacetothiohydroximoyl)-L-cysteine => NH3 + Pyruvate + H+ + Phenylthioacetohydroximate. EC 4.4.1.-
20. UDPglucose:thiohydroximate S-beta-D-glucosyltransferase (rxn02299): UDP-glucose + Phenylthioacetohydroximate <=> UDP + Desulfoglucotropeolin. EC 2.4.1.195
21. L-tyrosine,NADPH:oxygen oxidoreductase (N-hydroxylating, decarboxylating) (rxn40414): 2 NADPH + 2 O2 + 2 H+ + L-Tyrosine => 3 H2O + 2 NADP + CO2 + (E)-4-Hydroxyphenylacetaldehyde-oxime
22. 4-hydroxyphenylacetaldehyde-oxime,NADPH:oxygen oxidoreductase (adding cysteine) (rxn40415): NADPH + O2 + H+ + L-Cysteine + (E)-4-Hydroxyphenylacetaldehyde-oxime => 2 H2O + NADP + S-(Hydroxyphenylacetothiohydroximoyl)-L-cysteine
23. S-(hydroxyphenylacetothiohydroximoyl)-L-cysteine phenylacetothiohydroximate-lyase (deaminating; pyruvate-forming) (rxn14130): H2O + S-(Hydroxyphenylacetothiohydroximoyl)-L-cysteine => NH3 + Pyruvate + H+ + p-Hydroxyphenylacetothiohydroximate. EC 4.4.1.-
24. UDP-glucose:p-hydroxyphenylacetothiohydroximate S-beta-D-glucosyltransferase (rxn14194): UDP-glucose + p-Hydroxyphenylacetothiohydroximate <=> UDP + p-Hydroxybenzyldesulphoglucosinolate. EC 2.4.1.195
25. 2-(2'-methylthio)ethylmalate hydroxymutase (rxn13975): 2-(2'-Methylthio)ethylmalate <=> 3-(2'-Methylthio)ethylmalate. EC 5.4.4.-; dG'0 1.8 +/- 0.2 kcal/mol (eQuilibrator)
26. 3-(2'-methylthio)ethylmalate oxidoreductase (decarboxylating) (rxn14172): 3-(2'-Methylthio)ethylmalate => CO2 + H+ + 2-Oxo-5-methylthiopentanoic acid. EC 1.1.1.-
27. homomethionine:2-oxo-acid aminotransferase (rxn14118): L-Amino acid + 2-Oxo-5-methylthiopentanoic acid <=> 2-Oxo acid + Homomethionine. EC 2.6.1.-
28. homomethionine,NADPH:oxygen oxidoreductase (N-hydroxylating, decarboxylating) (rxn13984): 2 NADPH + 2 O2 + 2 H+ + Homomethionine => 3 H2O + 2 NADP + CO2 + 4-Methylthiobutanaldoxime. EC 1.14.13.-
29. 4-methylthiobutanaldoxime,NADPH:oxygen oxidoreductase (adding cysteine) (rxn14273): NADPH + O2 + H+ + L-Cysteine + 4-Methylthiobutanaldoxime => 2 H2O + NADP + S-(4-Methylthiobutylthiohydroximoyl)-L-cysteine. EC 1.14.-.-
30. S-(4-methylthiobutylthiohydroximoyl)-L-cysteine 4-methylthiobutylthiohydroximate-lyase (deaminating; pyruvate-forming) (rxn14339): H2O + S-(4-Methylthiobutylthiohydroximoyl)-L-cysteine => NH3 + Pyruvate + H+ + 4-Methylthiobutylthiohydroximate. EC 4.4.1.-
31. UDP-glucose:4-methylthiobutylthiohydroximate S-beta-D-glucosyltransferase (rxn14074): UDP-glucose + 4-Methylthiobutylthiohydroximate => UDP + 3-Methylthiopropyl-desulfoglucosinolate. EC 2.4.1.195
32. 3'-phosphoadenylyl-sulfate:3-methylthiopropyl-desulfoglucosinolate sulfotransferase (rxn14133): 3-phosphoadenylylsulfate + 3-Methylthiopropyl-desulfoglucosinolate <=> Adenosine 3-5-bisphosphate + H+ + Glucoiberverin. EC 2.8.2.-
33. 3-(4'-methylthio)butylmalate oxidoreductase (decarboxylating) (rxn13977): 3-(4'-Methylthio)butylmalate => CO2 + H+ + 2-Oxo-7-methylthioheptanoic acid. EC 1.1.1.-
34. trihomomethionine:2-oxo-acid aminotransferase (rxn14175): L-Amino acid + 2-Oxo-7-methylthioheptanoic acid <=> 2-Oxo acid + Trihomomethionine. EC 2.6.1.-
35. trihomomethionine,NADPH:oxygen oxidoreductase (N-hydroxylating, decarboxylating) (rxn14285): 2 NADPH + 2 O2 + 2 H+ + Trihomomethionine => 3 H2O + 2 NADP + CO2 + 6-Methylthiohexanaldoxime. EC 1.14.13.-
36. 3-(7'-methylthio)heptylmalate oxidoreductase (decarboxylating) (rxn13983): 3-(7'-Methylthio)heptylmalate => CO2 + H+ + 10-Methylthio-2-decanoic acid. EC 1.1.1.-
37. hexahomomethionine:2-oxo-acid aminotransferase (rxn14055): L-Amino acid + 10-Methylthio-2-decanoic acid <=> 2-Oxo acid + Hexahomomethionine. EC 2.6.1.-
38. hexahomomethionine,NADPH:oxygen oxidoreductase (N-hydroxylating, decarboxylating) (rxn14161): 2 NADPH + 2 O2 + 2 H+ + Hexahomomethionine => 3 H2O + 2 NADP + CO2 + 9-Methylthiononanaldoxime. EC 1.14.13.-
39. dihomomethionine,NADPH:oxygen oxidoreductase (N-hydroxylating, decarboxylating) (rxn13986): 2 NADPH + 2 O2 + 2 H+ + Dihomomethionine => 3 H2O + 2 NADP + CO2 + 5-Methylthiopentanaldoxime. EC 1.14.13.-
40. 2-(3'-methylthio)hexylmalate hydroxymutase (rxn13995): 2-(6'-Methylthio)hexylmalate <=> 3-(6'-Methylthio)hexylmalate. EC 5.4.4.-; dG'0 1.8 +/- 0.2 kcal/mol (eQuilibrator)
41. 3-(6'-methylthio)hexylmalate oxidoreductase (decarboxylating) (rxn14244): 3-(6'-Methylthio)hexylmalate => CO2 + H+ + 9-Methylthio-2-nonanoic acid. EC 1.1.1.-
42. acetyl-CoA:9-methylthio-2-oxononanoate C-acetyltransferase (thioester-hydrolysing, carboxymethyl-forming) (rxn14102): H2O + Acetyl-CoA + 9-Methylthio-2-nonanoic acid <=> CoA + H+ + 2-(7'-Methylthio)heptylmalate. EC 2.3.3.-; dG'0 -8.1 +/- 0.4 kcal/mol (eQuilibrator)
43. 2-(3'-methylthio)heptylmalate hydroxymutase (rxn14156): 2-(7'-Methylthio)heptylmalate <=> 3-(7'-Methylthio)heptylmalate. EC 5.4.4.-; dG'0 1.8 +/- 0.2 kcal/mol (eQuilibrator)
44. acetyl-CoA:4-methylthio-2-oxobutanoate C-acetyltransferase (thioester-hydrolysing, carboxymethyl-forming) (rxn14004): H2O + Acetyl-CoA + 4-methylthio 2-oxobutyrate <=> CoA + H+ + 2-(2'-Methylthio)ethylmalate. EC 2.3.3.-; dG'0 -8.1 +/- 0.4 kcal/mol (eQuilibrator)
45. 2-(3'-methylthio)butylmalate hydroxymutase (rxn14059): 2-(4'-Methylthio)butylmalate <=> 3-(4'-Methylthio)butylmalate. EC 5.4.4.-; dG'0 1.8 +/- 0.2 kcal/mol (eQuilibrator)
46. 3-(5'-methylthio)pentylmalate oxidoreductase (decarboxylating) (rxn14122): 3-(5'-Methylthio)pentylmalate => CO2 + H+ + 8-Methylthio-2-octanoic acid. EC 1.1.1.-
47. tetrahomomethionine:2-oxo-acid aminotransferase (rxn14125): L-Amino acid + 8-Methylthio-2-octanoic acid <=> 2-Oxo acid + Tetrahomomethionine. EC 2.6.1.-
48. tetrahomomethionine,NADPH:oxygen oxidoreductase (N-hydroxylating, decarboxylating) (rxn14305): 2 NADPH + 2 O2 + 2 H+ + Tetrahomomethionine => 3 H2O + 2 NADP + CO2 + 7-Methylthioheptanaldoxime. EC 1.14.13.-
49. 3-(3'-methylthio)propylmalate oxidoreductase (decarboxylating) (rxn14182): 3-(3'-Methylthio)propylmalate => CO2 + H+ + 2-Oxo-6-methylthiohexanoic acid. EC 1.1.1.-
50. acetyl-CoA:6-methylthio-2-oxohexanoate C-acetyltransferase (thioester-hydrolysing, carboxymethyl-forming) (rxn14308): H2O + Acetyl-CoA + 2-Oxo-6-methylthiohexanoic acid <=> CoA + H+ + 2-(4'-Methylthio)butylmalate. EC 2.3.3.-; dG'0 -8.1 +/- 0.4 kcal/mol (eQuilibrator)
51. acetyl-CoA:5-methylthio-2-oxopentanoate C-acetyltransferase (thioester-hydrolysing, carboxymethyl-forming) (rxn14183): H2O + Acetyl-CoA + 2-Oxo-5-methylthiopentanoic acid <=> CoA + H+ + 2-(3'-Methylthio)propylmalate. EC 2.3.3.-, 2.3.3.17; dG'0 -8.1 +/- 0.4 kcal/mol (eQuilibrator)
52. 2-(3'-methylthio)propylmalate hydroxymutase (rxn14248): 2-(3'-Methylthio)propylmalate <=> 3-(3'-Methylthio)propylmalate. EC 5.4.4.-; dG'0 1.8 +/- 0.2 kcal/mol (eQuilibrator)
53. acetyl-CoA:7-methylthio-2-oxoheptanoate C-acetyltransferase (thioester-hydrolysing, carboxymethyl-forming) (rxn14205): H2O + Acetyl-CoA + 2-Oxo-7-methylthioheptanoic acid <=> CoA + H+ + 2-(5'-Methylthio)pentylmalate. EC 2.3.3.-; dG'0 -8.1 +/- 0.4 kcal/mol (eQuilibrator)
54. 2-(3'-methylthio)pentylmalate hydroxymutase (rxn14278): 2-(5'-Methylthio)pentylmalate <=> 3-(5'-Methylthio)pentylmalate. EC 5.4.4.-; dG'0 1.8 +/- 0.2 kcal/mol (eQuilibrator)
55. pentahomomethionine,NADPH:oxygen oxidoreductase (N-hydroxylating, decarboxylating) (rxn14237): 2 NADPH + 2 O2 + 2 H+ + Pentahomomethionine => 3 H2O + 2 NADP + CO2 + 8-Methylthiooctanaldoxime. EC 1.14.13.-
56. pentahomomethionine:2-oxo-acid aminotransferase (rxn14290): L-Amino acid + 9-Methylthio-2-nonanoic acid <=> 2-Oxo acid + Pentahomomethionine. EC 2.6.1.-
57. L-methionine:2-oxo-acid aminotransferase (rxn14382): L-Methionine + 2-Oxo acid <=> 4-methylthio 2-oxobutyrate + L-Amino acid. EC 2.6.1.-, 2.6.1.88
58. dihomomethionine:2-oxo-acid aminotransferase (rxn14384): L-Amino acid + 2-Oxo-6-methylthiohexanoic acid <=> 2-Oxo acid + Dihomomethionine. EC 2.6.1.-
59. acetyl-CoA:8-methylthio-2-oxooctanoate C-acetyltransferase (thioester-hydrolysing, carboxymethyl-forming) (rxn14347): H2O + Acetyl-CoA + 8-Methylthio-2-octanoic acid <=> CoA + H+ + 2-(6'-Methylthio)hexylmalate. EC 2.3.3.-; dG'0 -8.1 +/- 0.4 kcal/mol (eQuilibrator)
60. 3'-phosphoadenylyl-sulfate:4-methylthiobutyl-desulfoglucosinolate sulfotransferase (rxn14362): 3-phosphoadenylylsulfate + 4-Methylthiobutyl-desulfoglucosinolate <=> Adenosine 3-5-bisphosphate + H+ + Glucoerucin. EC 2.8.2.-

These steps belong to the KEGG pathway Glucosinolate biosynthesis.